MNXR164339: L-cysteine--[L-cysteinyl-carrier protein] ligase

Reaction: an L-cysteinyl-[L-cysteinyl-carrier protein] (MNXM1089723) + diphosphate (MNXM11) + AMP (MNXM728294) = a holo-[L-cysteinyl-carrier protein] (MNXM1089873) + ATP (MNXM3) + L-cysteine (MNXM738068)
Mass and charge balanced.
Compounds:
- an L-cysteinyl-[L-cysteinyl-carrier protein] (MNXM1089723; metacycM:Cysteinyl-cysteinyl-carrier-proteins), C17H31N4O9PS2*2, charge 0, SMILES [*]N[C@@H](COP(=O)([O-])OCC(C)(C)[C@@H](O)C(=O)NCCC(=O)NCCSC(=O)[C@@H]([NH3+])CS)C([*])=O
- diphosphate (MNXM11; chebi:33019), HO7P2, charge -3, SMILES [H]OP(=O)([O-])OP(=O)([O-])[O-]
- AMP (MNXM728294; chebi:456215), C10H12N5O7P, charge -2, SMILES NC1=NC=NC2=C1N=CN2[C@@H]1O[C@H](COP(=O)([O-])[O-])[C@@H](O)[C@H]1O
- a holo-[L-cysteinyl-carrier protein] (MNXM1089873; metacycM:holo-Cysteinyl-Carrier-Proteins), C14H25N3O8PS*2, charge -1, SMILES [*]N[C@@H](COP(=O)([O-])OCC(C)(C)[C@@H](O)C(=O)NCCC(=O)NCCS)C([*])=O
- ATP (MNXM3; chebi:30616), C10H12N5O13P3, charge -4, SMILES NC1=NC=NC2=C1N=CN2[C@@H]1O[C@H](COP(=O)([O-])OP(=O)([O-])OP(=O)([O-])[O-])[C@@H](O)[C@H]1O
- L-cysteine (MNXM738068; chebi:35235), C3H7NO2S, charge 0, SMILES [NH3+][C@@H](CS)C(=O)[O-]
EC numbers: 6.2.1.69 (L-cysteine--[L-cysteinyl-carrier protein] ligase)

The same reaction in each source database:
- MetaCyc RXN-19464: L-cysteine + a holo-[L-cysteinyl-carrier protein] + ATP => an L-cysteinyl-[L-cysteinyl-carrier protein] + AMP + diphosphate
